Schematic of the C4 NADP-malic enzyme-subtype pathway
The Roles of Organic Acids in C4 Photosynthesis. Martha Ludwig. Front Plant Sci. 2016;7:647. PMC4868847, F2

Schematic of the C4 NADP-malic enzyme-subtype pathway. In mesophyll (M) cells of this C4 subtype, the bicarbonate (HCO3-) produced from atmospheric CO2 by CA is used to carboxylate phosphoenolpyruvate carboxylase (PEP) by PEPC. The OAA formed is reduced to malate in M chloroplasts (green oval), by NADP-malate dehydrogenase (NADP-MDH), and then diffuses into BS cells, where it is decarboxylated in the chloroplast by NADP-malic enzyme (NADP-ME). The CO2 released is used to make carbohydrates by the PCR cycle, while the pyruvate diffuses to the M where it is converted to PEP by pyruvate Pi dikinase (PPDK).
